Candidate Homo sapiens genes, from OCR of the figure and alias matching: GIN1, ABI2, SLC31A1, MECR, ABI1, ABI3

Caption: Genetic Model of Interactions between Sugar and Hormone Signaling in Arabidopsis.The gin phenotype (shown in ) is mimicked by ethylene precursor treatment of wild-type plants and is displayed in constitutive ethylene biosynthesis (eto1) and constitutive ethylene signaling (ctr1) mutants, whereas the ethylene-insensitive mutants etr1-1 and ein2 exhibit the glo phenotype (shown in ). Epistasis analysis with the gin1 etr1 and gin1 ein2 double mutants puts GIN1 downstream of the ETR1 receptor and EIN2 (; W.-H. Cheng and J. Sheen, unpublished data). Thus, Glc and ethylene signaling pathways antagonize each other (; W.-H. Cheng and J. Sheen, unpublished data). However, the triple response is not affected by Glc. The gin1, sis4, and isi4 mutants are allelic to aba2 (; ; W.-H. Cheng and J. Sheen, unpublished data). ABA2 encodes a short-chain dehydrogenase/reductase (SDR1) that is involved in the second to last step of ABA biosynthesis (; W.-H. Cheng and J. Sheen, unpublished data; P.L. Rodríguez, personal communication; ) and is controlled directly by Glc (W.-H. Cheng and J. Sheen, unpublished data). Other ABA-deficient mutants (aba1-1, aba2-1, and aba3-2) also are Glc insensitive (; ; ). ABA1 and ABA3 are important for ABA biosynthesis and are regulated directly by Glc (W.-H. Cheng and J. Sheen, unpublished data). Characterization of the gin5 mutant shows the requirement of Glc-specific ABA accumulation for HXK-mediated Glc signaling (). In addition, gin6, sun6, sis5, and isi3 are allelic to abi4, an ABA-insensitive mutant (; ; ; ). Glc activation of ABI4, which encodes an AP2 domain transcription factor (), requires ABA, although ABI4 is not induced by ABA directly (; ; W.-H. Cheng and J. Sheen, unpublished data). The abi5 mutant also is Glc insensitive. Glc activates ABI5 directly (W.-H. Cheng and J. Sheen, unpublished data), encoding a basic Leu zipper transcription factor (). However, other ABA-insensitive signaling mutants (abi1-1, abi2-1, and abi3-1) do not exhibit the gin phenotype, as do abi4 and abi5 mutants (; ; ), suggesting that a distinct ABA signaling pathway is involved in Glc signaling. In summary, Glc activates ABA biosynthesis and ABA signaling, and both antagonize ethylene signaling (W.-H. Cheng and J. Sheen, unpublished data). It remains possible that Glc also inhibits ethylene signaling directly. The AtHXK1 mutant (gin2) affects ABA and ethylene signaling but also displays reduced sensitivity to auxin and increased sensitivity to cytokinin (L. Zhou and J. Sheen, unpublished data).
Paper: Sugar Sensing and Signaling in Plants. Filip Rolland, et al. Plant Cell. 2002;14(Suppl):s185-s205. PMC151255, F5
Pathway figure: Sugar Sensing and Signaling in Plants
